Pathway figure: Suggested signaling pathway of M1/M3 muscarinic receptors
Paper: Muscarinic acetylcholine receptor activation blocks long-term potentiation at cerebellar parallel fiber–Purkinje cell synapses via cannabinoid signaling. Lorenzo Rinaldo, et al. Proc Natl Acad Sci U S A. 2013 Jul 2;110(27):11181-11186. PMC3704018, Fig. 5
Possible Homo sapiens genes, matched automatically to the figure's text: PLCB2, PLCB1, PLCB4, PLCB3

Caption: Suggested signaling pathway of M1/M3 muscarinic receptors. Activation of M1/M3 receptors on Purkinje cells linked to the activation of PLCβ triggers cannabinoid production and release that is sufficient to block presynaptically expressed LTP. eCBs, endocannabinoids; PIP2, phosphatidylinositol 4,5-bisphosphate; VGCC, voltage-gated calcium channel.
